a cis-delta21-3-oxo-C40:1-[acp] (cpd28458) in ModelSEED biochemistry

formula C54H100N3O10PR2S, charge 0; SMILES *[NH2+][C@@H](COP(=O)([O-])OCC(C)(C)[C@@H](O)C(=O)NCCC(=O)NCCSC(=O)CC(=O)CCCCCCCCCCCCCCCCCCC/C=C\CCCCCCCCCCCCCCCC)C(*)=O

Synonyms: cis-delta21-3-oxo-C40-ACPs

MetaCyc cis-delta21-3-oxo-C40-ACPs

Formed in:
- Malonyl-acyl-carrierprotein- + a cis-delta19-C38:1-[acp] <=> CO2 + Holo-ACP-Synthases + a cis-delta21-3-oxo-C40:1-[acp] (rxn26556, EC 2.3.1.41)
- Malonyl-acyl-carrierprotein- + a cis-delta19-C38:1-[acp] <=> CO2 + ACP + a cis-delta21-3-oxo-C40:1-[acp] (rxn44548)
Consumed in:
- NADPH + H+ + a cis-delta21-3-oxo-C40:1-[acp] <=> NADP + a cis-delta21-3-hydroxyC40:1-[acp] (rxn26607, EC 1.1.1.100)